Automatic matches of the figure's words to Homo sapiens gene names (unchecked): OGT

Caption: The O-GlcNAcylation cycle. Glucose is metabolized through the hexosamine biosynthetic pathway to form the high-energy intermediate UDP-GlcNAc, which serves as the sugar donor for OGT. The O-GlcNAc cycle starts when OGT catalyzes the transfer of GlcNAc from UDP-GlcNAc to serine and/or threonine residues of a protein substrate through β-glycosidic attachment. Although no consensus sequence has been identified for OGT, proline and valine are the most common amino acids found prior to the serine or threonine target site. The O-GlcNAcylated protein can be a substrate for O-GlcNAcase, which hydrolyses the glycosidic linkage to generate free GlcNAc and naked protein.
Paper: The intersections between O-GlcNAcylation and phosphorylation:  implications for multiple signaling pathways. Quira Zeidan, et al. J Cell Sci. 2010 Jan 1;123(1):13-22. PMC2794709, Fig. 1
Pathway figure: The O-GlcNAcylation cycle
